MNXR171852: reaction in the MetaNetX namespace

Reaction: H(+) (MNXM1) + O2 (MNXM735438) + NADPH (MNXM738702) + deoxyherqueinone (MNXM748142) = NADP(+) (MNXM5) + herqueinone (MNXM748143) + H2O (WATER)
Mass and charge balanced.
Compounds:
- H(+) (MNXM1; mnx:PROTON), H, charge 1, SMILES [H+]
- O2 (MNXM735438; chebi:15379), O2, charge 0, SMILES O=O
- NADPH (MNXM738702; chebi:57783), C21H26N7O17P3, charge -4, SMILES NC(=O)C1=CN([C@@H]2O[C@H](COP(=O)([O-])OP(=O)([O-])OC[C@H]3O[C@@H](N4C=NC5=C4N=CN=C5N)[C@H](OP(=O)([O-])[O-])[C@@H]3O)[C@@H](O)[C@H]2O)C=CC1
- deoxyherqueinone (MNXM748142; chebi:145874), C20H19O6, charge -1, SMILES COC1=C([O-])C2=C(O)C=C(C)C3=C2C(=C(O)C2=C3O[C@H](C)C2(C)C)C1=O
- NADP(+) (MNXM5; chebi:58349), C21H25N7O17P3, charge -3, SMILES NC(=O)C1=CC=C[N+]([C@@H]2O[C@H](COP(=O)([O-])OP(=O)([O-])OC[C@H]3O[C@@H](N4C=NC5=C4N=CN=C5N)[C@H](OP(=O)([O-])[O-])[C@@H]3O)[C@@H](O)[C@H]2O)=C1
- herqueinone (MNXM748143; chebi:145876), C20H19O7, charge -1, SMILES COC1=C(O)C2=C3C(=C1[O-])C(=O)C=C(C)C3=C1O[C@H](C)C(C)(C)[C@@]1(O)C2=O
- H2O (WATER; mnx:WATER), H2O, charge 0, SMILES [H]O[H]

The same reaction in each source database:
- Rhea 62668: deoxyherqueinone + NADPH + O2 + H(+) = herqueinone + NADP(+) + H2O
